LIG3 (Homo sapiens): relations recorded in Comparative Toxicogenomics Database
This database curates links between chemicals and genes. Its gene-to-gene pairs are inferred by rule, often only because both genes are linked to the same chemical, so the cited papers may not show a direct effect.

LIG3 has its expression controlled by INS [PMID 28628672]; NOG [PMID 27188386].
LIG3 has its state changed by OGA.
LIG3 is affected by (-)-epigallocatechin 3-gallate [PMID 22079256]; 2,3,7,8-tetrachlorodibenzodioxine [PMID 20106945, 21215274, 21632981, 33387578]; 3-isobutyl-1-methyl-7H-xanthine [PMID 28628672]; Arsenic [PMID 21332098]; CGP 52608 [PMID 28238834]; FR900359 [PMID 37730182]; FREE Fe [PMID 20622253]; Glyphosate [PMID 31295307]; Iron [PMID 20622253]; N,N,N',N'-tetrakis(2-pyridylmethyl)ethylenediamine [PMID 33645215]; acrylamide [PMID 32763439]; aflatoxin B1 [PMID 30157460]; aristolochic acid A [PMID 33212167]; benzo[a]pyrene [PMID 27901495]; benzo[a]pyrene diol epoxide I [PMID 34454013]; bisphenol A [PMID 33376534, 37567409]; bisphenol F [PMID 28628672]; caffeine [PMID 35688186]; chlorpyrifos [PMID 28887667]; coumarin [PMID 35688186]; curcumin [PMID 21332098]; cyclosporin A [PMID 20106945, 25562108]; dexamethasone [PMID 28628672]; dicrotophos [PMID 28302478]; dorsomorphin [PMID 27188386].
LIG3 is affected by doxorubicin [PMID 29803840]; entinostat [PMID 27188386]; enzyme inhibitor [PMID 23301498]; ethyl methanesulfonate [PMID 23649840]; formaldehyde [PMID 23649840]; genistein [PMID 15257099]; indometacin [PMID 28628672]; ivermectin [PMID 32959892]; methyl methanesulfonate [PMID 23649840]; monocrotophos [PMID 28887667]; paracetamol [PMID 22230336, 33387578]; potassium bromate [PMID 22539617]; potassium chromate [PMID 22079256]; sodium dodecyl sulfate [PMID 31734321]; trichostatin A [PMID 28542535]; valproic acid [PMID 23179753, 25979313, 27188386, 28001369, 29154799].
LIG3 is in a complex with RORA.